Organism: Bacillus cereus (strain Q1)

Member: 2-succinylbenzoate--CoA ligase, gene menE (BCQ_4669), UniProt B9J2F2, EC 6.2.1.26
  2-succinylbenzoate + ATP + CoA = 2-succinylbenzoyl-CoA + AMP + diphosphate [RHEA:17009]
  Function: Converts 2-succinylbenzoate (OSB) to 2-succinylbenzoyl-CoA (OSB-CoA).
  Evidence for the pathway: by sequence model

Sub-pathway: menaquinol from 1,4-dihydroxy-2-naphthoate
Step 2 of 2: Demethylmenaquinone methyltransferase, gene menG (BCQ_1582), UniProt B9IVN5, EC 2.1.1.163
  a 2-demethylmenaquinol + S-adenosyl-L-methionine = a menaquinol + S-adenosyl-L-homocysteine + H(+) [RHEA:42640]
  Function: Methyltransferase required for the conversion of demethylmenaquinol (DMKH2) to menaquinol (MKH2).
  Evidence for the pathway: by sequence model

Pathway: menaquinone biosynthesis (quinol/quinone metabolism) in Bacillus cereus (strain Q1).
